3-deoxy-D-manno-octulosonate biosynthesis in Klebsiella variicola (strain 342) (Klebsiella pneumoniae)

Class: Carbohydrate biosynthesis

Sub-pathway: 3-deoxy-D-manno-octulosonate from D-ribulose 5-phosphate
Step 2 of 3: 2-dehydro-3-deoxyphosphooctonate aldolase, gene kdsA (KPK_2073), UniProt B5XW55, EC 2.5.1.55
  D-arabinose 5-phosphate + phosphoenolpyruvate + H2O = 3-deoxy-alpha-D-manno-2-octulosonate-8-phosphate + phosphate [RHEA:14053]
  Location: Cytoplasm
  Evidence for the pathway: by sequence model
